Curated chemical-gene interactions, Comparative Toxicogenomics Database
Organism: Rattus

Interactions in context:
- the compound binds to and results in increased activity of DRD2 protein (PMID 14622157)
- the compound binds to and results in increased activity of DRD3 protein (PMID 14622157)

Compound: Quinpirole (MeSH D019257)
